IL13: pathway-derived functional interactions
Reactome functional interaction network. Organism: Homo sapiens.

IL13 is acted on by [expression control] GATA2, TAL1.
IL13 is functionally linked, without direction, to [same complex, shared input] IL13RA1, IL13RA2, IL4R, JAK1, JAK2, STAT1, STAT3, STAT6, TYK2.